# ESR1-JUN complex

Organism: Homo sapiens
Source: CORUM
Cell line: COS cells; in vitro
Purification: two hybrid; coimmunoprecipitation; gst pull down
Reference: PMID 11477071

All experiments demonstrated that ER-alpha and c-Jun could interact in mammalian cells in a ligand-independent manner.

Subunits (2):
- ESR1 (estrogen receptor 1): Estrogen receptor
- JUN (Jun proto-oncogene, AP-1 transcription factor subunit): Transcription factor Jun

Synonyms: ER-alpha-c-Jun complex
Functions: nucleus; regulation of DNA-templated transcription; signaling; response to estradiol; cellular response to hormone stimulus; regulation of RNA biosynthetic process
Drugs: Using luciferase reporter gene experiments, it was shown that estradiol (E2) increases and tamoxifen decreases the activity of the ESR1-JUN complex (PMID: 11477071).
